Pathway: IMP biosynthesis via de novo pathway
Organism: Deinococcus radiodurans (strain ATCC 13939 / DSM 20539 / JCM 16871 / CCUG 27074 / LMG 4051 / NBRC 15346 / NCIMB 9279 / VKM B-1422 / R1)

Class: Purine metabolism

Sub-pathway: 5-amino-1-(5-phospho-D-ribosyl)imidazole from N(2)-formyl-N(1)-(5-phospho-D-ribosyl)glycinamide
Step 1 of 2: Phosphoribosylformylglycinamidine synthase subunit PurL, gene purL (DR_0222), UniProt Q9RXT4, EC 6.3.5.3
  N(2)-formyl-N(1)-(5-phospho-beta-D-ribosyl)glycinamide + L-glutamine + ATP + H2O = 2-formamido-N(1)-(5-O-phospho-beta-D-ribosyl)acetamidine + L-glutamate + ADP + phosphate + H(+) [RHEA:17129]
  Location: Cytoplasm
  Function: Part of the phosphoribosylformylglycinamidine synthase complex involved in the purines biosynthetic pathway. Catalyzes the ATP-dependent conversion of formylglycinamide ribonucleotide (FGAR) and glutamine to yield formylglycinamidine ribonucleotide (FGAM) and glutamate. The FGAM synthase complex is composed of three subunits. PurQ produces an ammonia molecule by converting glutamine to glutamate. PurL transfers the ammonia molecule to FGAR to form FGAM in an ATP-dependent manner. PurS interacts with PurQ and PurL and is thought to assist in the transfer of the ammonia molecule from PurQ to PurL.
  Evidence for the pathway: by sequence model
Step 1 of 2: Phosphoribosylformylglycinamidine synthase subunit PurQ, gene purQ (DR_0223), UniProt Q9RXT3, EC 6.3.5.3, 3.5.1.2
  N(2)-formyl-N(1)-(5-phospho-beta-D-ribosyl)glycinamide + L-glutamine + ATP + H2O = 2-formamido-N(1)-(5-O-phospho-beta-D-ribosyl)acetamidine + L-glutamate + ADP + phosphate + H(+) [RHEA:17129]
  L-glutamine + H2O = L-glutamate + NH4(+) [RHEA:15889]
  Location: Cytoplasm
  Evidence for the pathway: by sequence model

Sub-pathway: 5-amino-1-(5-phospho-D-ribosyl)imidazole-4-carboxamide from 5-amino-1-(5-phospho-D-ribosyl)imidazole-4-carboxylate
Step 1 of 2: Phosphoribosylaminoimidazole-succinocarboxamide synthase, gene purC (DR_0226), UniProt Q9RXT0, EC 6.3.2.6
  5-amino-1-(5-phospho-D-ribosyl)imidazole-4-carboxylate + L-aspartate + ATP = (2S)-2-[5-amino-1-(5-phospho-beta-D-ribosyl)imidazole-4-carboxamido]succinate + ADP + phosphate + 2 H(+) [RHEA:22628]
  Evidence for the pathway: by sequence model
Step 2 of 2: Adenylosuccinate lyase, gene purB (DR_2178), UniProt Q9RSE6, EC 4.3.2.2
  N(6)-(1,2-dicarboxyethyl)-AMP => fumarate + AMP [RHEA:16853]
  (2S)-2-[5-amino-1-(5-phospho-beta-D-ribosyl)imidazole-4-carboxamido]succinate => 5-amino-1-(5-phospho-beta-D-ribosyl)imidazole-4-carboxamide + fumarate [RHEA:23920]

Sub-pathway: 5-formamido-1-(5-phospho-D-ribosyl)imidazole-4-carboxamide from 5-amino-1-(5-phospho-D-ribosyl)imidazole-4-carboxamide (10-formyl THF route)
Step 1 of 1: Bifunctional purine biosynthesis protein PurH, gene purH (DR_0868), UniProt Q9RW01, EC 2.1.2.3, 3.5.4.10
  (6R)-10-formyltetrahydrofolate + 5-amino-1-(5-phospho-beta-D-ribosyl)imidazole-4-carboxamide = 5-formamido-1-(5-phospho-D-ribosyl)imidazole-4-carboxamide + (6S)-5,6,7,8-tetrahydrofolate [RHEA:22192]
  IMP + H2O = 5-formamido-1-(5-phospho-D-ribosyl)imidazole-4-carboxamide [RHEA:18445]
  Evidence for the pathway: by sequence model

Sub-pathway: IMP from 5-formamido-1-(5-phospho-D-ribosyl)imidazole-4-carboxamide
Step 1 of 1: Bifunctional purine biosynthesis protein PurH, gene purH (DR_0868), UniProt Q9RW01, EC 2.1.2.3, 3.5.4.10
  (6R)-10-formyltetrahydrofolate + 5-amino-1-(5-phospho-beta-D-ribosyl)imidazole-4-carboxamide = 5-formamido-1-(5-phospho-D-ribosyl)imidazole-4-carboxamide + (6S)-5,6,7,8-tetrahydrofolate [RHEA:22192]
  IMP + H2O = 5-formamido-1-(5-phospho-D-ribosyl)imidazole-4-carboxamide [RHEA:18445]
  Evidence for the pathway: by sequence model

Sub-pathway: N(1)-(5-phospho-D-ribosyl)glycinamide from 5-phospho-alpha-D-ribose 1-diphosphate
Step 2 of 2: Phosphoribosylamine--glycine ligase, gene purD (DR_1431), UniProt Q9RUF5, EC 6.3.4.13
  5-phospho-beta-D-ribosylamine + glycine + ATP = N(1)-(5-phospho-beta-D-ribosyl)glycinamide + ADP + phosphate + H(+) [RHEA:17453]
  Cofactors: Mg(2+), Mn(2+)
  Evidence for the pathway: by sequence model
